Organism: Homo sapiens

Steps (the source gives no order):

Step 1: PRPS1 dimer pyrophosphorylates R5P using dATP
Equation: dATP + R5P => dAMP + PRPP + H+
Takes place in: cytosol
Catalyst: PRPS1 dimer, ribose phosphate diphosphokinase activity (EC 2.7.6.1)
Positive regulators: Mg2+ | Pi
Cytosolic phosphoribosyl pyrophosphate synthetase 1 catalyzes the reaction of D-ribose 5-phosphate and dATP to form 5-phospho-alpha-D-ribose 1-diphosphate and 2'-deoxyadenosine 5'-monophosphate. While phosphoribosyl pyrophosphate synthetase 1 works well with either ATP or dATP as a substrate in vitro, the extent of the dATP reaction in vivo is unclear, as cellular dATP concentrations are normally very low (Fox and Kelley 1971; reviewed in Hove-Jensen et al., 2016).
Where:
  R5P = D-ribofuranose 5-phosphate(2-)
  dAMP = 2'-deoxyadenosine 5'-monophosphate(2-)
  PRPP = 5-O-phosphonato-alpha-D-ribofuranosyl diphosphate(5-)
  PRPS1 dimer = complex of 2 PRPS1
Evidence (PubMed): 28031352, 4328836
Leads on, in another pathway, to: PRPP + H2O + L-Glutamine => 5-Phosphoribosylamine + L-Glutamate + PPi; UMPS dimer transfers phosphoribosyl group to ORO to form OMP

Step 2: PRPS dimers pyrophosphorylate R5P using ATP
Equation: R5P + ATP => AMP + PRPP + H+
Takes place in: cytosol
Catalyst: PRPS dimers, ribose phosphate diphosphokinase activity (EC 2.7.6.1)
Positive regulators: Mg2+ | Pi
Cytosolic phophoribosyl pyrophosphate synthetase catalyzes the reaction of D-ribose 5-phosphate and ATP to form 5-phospho-alpha-D-ribose and AMP. Three isoforms of the enzyme have been described. The first has been purified and characterized biochemically (Fox and Kelley 1971; reviewed in Hove-Jensen et al., 2016). The others are known only as inferred protein products of cloned genes; their catalytic properties have not been determined.
Where:
  PRPS dimers = any of PRPS1 dimer, phosphoriboyl pyrophosphate synthetase 1-like 1 putative holoenzyme, phosphoriboyl pyrophosphate synthetase 2 putative holoenzyme
  phosphoriboyl pyrophosphate synthetase 1-like 1 putative holoenzyme = complex of 2 PRPS1L1
  phosphoriboyl pyrophosphate synthetase 2 putative holoenzyme = complex of 2 PRPS2
Evidence (PubMed): 28031352, 4328836
Follows, from another pathway: D-ribulose 5-phosphate <=> ribose 5-phosphate
Leads on, in another pathway, to: PRPP + H2O + L-Glutamine => 5-Phosphoribosylamine + L-Glutamate + PPi; UMPS dimer transfers phosphoribosyl group to ORO to form OMP

Members (3): PRPS1, PRPS1L1, PRPS2

Name of the pathway: PRPP biosynthesis
Reactome R-HSA-73843; GO: 5-phosphoribose 1-diphosphate biosynthetic process (GO:0006015)

Parent pathway: Pentose phosphate pathway

5-Phospho-alpha-D-ribose 1-diphosphate (PRPP) is a key intermediate in both the de novo and salvage pathways of purine and pyrimidine synthesis. PRPP and the enzymatic activity responsible for its synthesis were first described by Kornberg et al. (1955). The enzyme, phosphoribosyl pyrophosphate synthetase 1, has been purified from human erythrocytes and characterized biochemically. The purified enzyme readily forms multimers; its smallest active form appears to be a dimer and for simplicity it is annotated as a dimer here. It specifically catalyzes the transfer of pyrophosphate from ATP or dATP to D-ribose 5-phosphate, and has an absolute requirement for Mg++ and orthophosphate (Fox and Kelley 1971; Roth et al. 1974). The significance of the reaction with dATP in vivo is unclear, as the concentration of cytosolic dATP is normally much lower than that of ATP. The importance of this enzyme for purine synthesis in vivo has been established by demonstrating excess phosphoribosyl pyrophosphate synthetase activity, correlated with elevated enzyme levels or altered enzyme properties, in individuals whose rates of uric acid production are constitutively abnormally high (Becker and Kim 1987; Roessler et al. 1993).
Molecular cloning studies have revealed the existence of two additional genes that encode phosphoribosyl pyrophosphate synthetase-like proteins, one widely expressed (phosphoribosyl pyrophosphate synthetase 2) and one whose expression appears to be confined to the testis (phosphoribosyl pyrophosphate synthetase 1-like 1) (Taira et al. 1989; 1991). Neither of these proteins has been purified and characterized enzymatically, nor have variations in the abundance or sequence of either protein been associated with alterations in human nucleotide metabolism (Roessler et al. 1993; Becker et al. 1996), so their dimerization and ability to catalyze the synthesis of PRPP from D-ribose 5-phosphate are inferred here on the basis of their predicted amino acid sequence similarity to phosphoribosyl pyrophosphate synthetase 1.
Evidence (PubMed): 14392173, 8253776, 2444588, 8702702, 4328836, 4358634, 2168892, 2537655